L-asparagine biosynthesis: steps and enzymes across species

Class: Amino-acid biosynthesis. Curated in 178 organisms.

Members:
- Asparagine synthetase [glutamine-hydrolyzing] 2 (EC 6.3.5.4), 1 protein: L-aspartate + L-glutamine + ATP + H2O = L-asparagine + L-glutamate + AMP + diphosphate + H(+)
- Asparagine synthetase [glutamine-hydrolyzing] 3 (EC 6.3.5.4), 1 protein: L-aspartate + L-glutamine + ATP + H2O = L-asparagine + L-glutamate + AMP + diphosphate + H(+)
- Asparagine synthetase [glutamine-hydrolyzing] 1 (EC 6.3.5.4), 1 protein: L-aspartate + L-glutamine + ATP + H2O = L-asparagine + L-glutamate + AMP + diphosphate + H(+)

Sub-pathway: L-asparagine from L-aspartate (L-Gln route)
Step 1 of 1:
- Asparagine synthetase [glutamine-hydrolyzing] (EC 3.5.1.2, 6.3.5.4), 8 proteins: L-aspartate + L-glutamine + ATP + H2O = L-asparagine + L-glutamate + AMP + diphosphate + H(+); L-glutamine + H2O = L-glutamate + NH4(+); L-aspartate + NH4(+) + ATP = L-asparagine + AMP + diphosphate + H(+)
- Asparagine synthetase [glutamine-hydrolyzing] (EC 6.3.5.4), 5 proteins: L-aspartate + L-glutamine + ATP + H2O = L-asparagine + L-glutamate + AMP + diphosphate + H(+)
- Asparagine synthetase [glutamine-hydrolyzing] 1 (EC 6.3.5.4), 4 proteins: L-aspartate + L-glutamine + ATP + H2O = L-asparagine + L-glutamate + AMP + diphosphate + H(+)
- Asparagine synthetase [glutamine-hydrolyzing] 2 (EC 6.3.5.4), 4 proteins: L-aspartate + L-glutamine + ATP + H2O = L-asparagine + L-glutamate + AMP + diphosphate + H(+)
- Putative asparagine synthetase [glutamine-hydrolyzing] (EC 6.3.5.4), 3 proteins: L-aspartate + L-glutamine + ATP + H2O = L-asparagine + L-glutamate + AMP + diphosphate + H(+)
- Probable asparagine synthetase [glutamine-hydrolyzing] (EC 6.3.5.4), 3 proteins: L-aspartate + L-glutamine + ATP + H2O = L-asparagine + L-glutamate + AMP + diphosphate + H(+)
- Asparagine synthetase B [glutamine-hydrolyzing] (EC 6.3.5.4), 1 protein: L-aspartate + L-glutamine + ATP + H2O = L-asparagine + L-glutamate + AMP + diphosphate + H(+)
- Asparagine synthetase [glutamine-hydrolyzing] 3 (EC 6.3.5.4), 1 protein: L-aspartate + L-glutamine + ATP + H2O = L-asparagine + L-glutamate + AMP + diphosphate + H(+)
- Putative asparagine synthetase [glutamine-hydrolyzing] 2 (EC 6.3.5.4), 1 protein: L-aspartate + L-glutamine + ATP + H2O = L-asparagine + L-glutamate + AMP + diphosphate + H(+)
- Putative asparagine synthetase [glutamine-hydrolyzing] 1 (EC 6.3.5.4), 1 protein: L-aspartate + L-glutamine + ATP + H2O = L-asparagine + L-glutamate + AMP + diphosphate + H(+)
- Asparagine synthetase, nodule [glutamine-hydrolyzing] (EC 6.3.5.4), 1 protein: L-aspartate + L-glutamine + ATP + H2O = L-asparagine + L-glutamate + AMP + diphosphate + H(+)
- Asparagine synthetase, root [glutamine-hydrolyzing] (EC 6.3.5.4), 1 protein: L-aspartate + L-glutamine + ATP + H2O = L-asparagine + L-glutamate + AMP + diphosphate + H(+)

Sub-pathway: L-asparagine from L-aspartate (ammonia route)
Step 1 of 1:
- Aspartate--ammonia ligase (EC 6.3.1.1), 152 proteins: L-aspartate + NH4(+) + ATP = L-asparagine + AMP + diphosphate + H(+)
